One subsystem of iECO111_1330, a genome-scale metabolic model of Escherichia coli O111:H- str. 11128: 128 reactions and 46 genes.

- Acetoacetyl-ACP + H+ + NADPH ⇌ (3R)-3-Hydroxyacyl-[acyl-carrier protein] + NADP+ in the cytosol. 3-oxoacyl-[acyl-carrier-protein] reductase (n-C4:0) (EC 1.1.1.100), encoded by fabG.
- (3R)-3-Hydroxyacyl-[acyl-carrier protein] → But-2-enoyl-[acyl-carrier protein] + H2O in the cytosol. 3-hydroxyacyl-[acyl-carrier-protein] dehydratase (n-C4:0) (EC 4.2.1.58), encoded by fabA or fabZ.
- But-2-enoyl-[acyl-carrier protein] + H+ + NADH → Butyryl-ACP (n-C4:0ACP) + NAD+ in the cytosol. Enoyl-[acyl-carrier-protein] reductase (NADH) (n-C4:0) (EC 2.3.1.-), encoded by fabI.
- Butyryl-ACP (n-C4:0ACP) + H+ + Malonyl-[acyl-carrier protein] → 3-Oxohexanoyl-[acyl-carrier protein] + Acyl carrier protein + CO2 in the cytosol. 3-oxoacyl-[acyl-carrier-protein] synthase (n-C6:0) (EC 2.3.1.86), encoded by fabF or fabB.
- 3-Oxohexanoyl-[acyl-carrier protein] + H+ + NADPH ⇌ (R)-3-Hydroxyhexanoyl-[acyl-carrier protein] + NADP+ in the cytosol. 3-oxoacyl-[acyl-carrier-protein] reductase (n-C6:0) (EC 2.3.1.86, 2.3.1.-, 2.3.1.85, 1.1.1.100), encoded by fabG.
- (R)-3-Hydroxyhexanoyl-[acyl-carrier protein] → H2O + Trans-Hex-2-enoyl-[acyl-carrier protein] in the cytosol. 3-hydroxyacyl-[acyl-carrier-protein] dehydratase (n-C6:0) (EC 2.3.1.85, 4.2.1.58, 2.3.1.86, 4.2.1.59, 2.3.1.-), encoded by fabA or fabZ.
- H+ + NADH + Trans-Hex-2-enoyl-[acyl-carrier protein] → Hexanoyl-ACP (n-C6:0ACP) + NAD+ in the cytosol. Enoyl-[acyl-carrier-protein] reductase (NADH) (n-C6:0) (EC 2.3.1.-), encoded by fabI.
- H+ + Hexanoyl-ACP (n-C6:0ACP) + Malonyl-[acyl-carrier protein] → 3-Oxooctanoyl-[acyl-carrier protein] + Acyl carrier protein + CO2 in the cytosol. 3-oxoacyl-[acyl-carrier-protein] synthase (n-C8:0) (EC 2.3.1.86), encoded by fabB or fabF.
- 3-Oxooctanoyl-[acyl-carrier protein] + H+ + NADPH ⇌ (R)-3-Hydroxyoctanoyl-[acyl-carrier protein] + NADP+ in the cytosol. 3-oxoacyl-[acyl-carrier-protein] reductase (n-C8:0) (EC 2.3.1.86, 2.3.1.-, 2.3.1.85, 1.1.1.100), encoded by fabG.
- (R)-3-Hydroxyoctanoyl-[acyl-carrier protein] → H2O + Trans-Oct-2-enoyl-[acyl-carrier protein] in the cytosol. 3-hydroxyacyl-[acyl-carrier-protein] dehydratase (n-C8:0) (EC 2.3.1.85, 4.2.1.58, 2.3.1.86, 4.2.1.61, 4.2.1.59, 2.3.1.-), encoded by fabA or fabZ.
- H+ + NADH + Trans-Oct-2-enoyl-[acyl-carrier protein] → NAD+ + Octanoyl-ACP (n-C8:0ACP) in the cytosol. Enoyl-[acyl-carrier-protein] reductase (NADH) (n-C8:0) (EC 2.3.1.-), encoded by fabI.
- H+ + Malonyl-[acyl-carrier protein] + Octanoyl-ACP (n-C8:0ACP) → 3-Oxodecanoyl-[acyl-carrier protein] + Acyl carrier protein + CO2 in the cytosol. 3-oxoacyl-[acyl-carrier-protein] synthase (n-C10:0) (EC 2.3.1.86), encoded by fabB or fabF.
- 3-Oxodecanoyl-[acyl-carrier protein] + H+ + NADPH ⇌ (R)-3-Hydroxydecanoyl-[acyl-carrier protein] + NADP+ in the cytosol. 3-oxoacyl-[acyl-carrier-protein] reductase (n-C10:0) (EC 2.3.1.86, 2.3.1.-, 2.3.1.85, 1.1.1.100), encoded by fabG.
- (R)-3-Hydroxydecanoyl-[acyl-carrier protein] → H2O + Trans-Dec-2-enoyl-[acyl-carrier protein] in the cytosol. 3-hydroxyacyl-[acyl-carrier-protein] dehydratase (n-C10:0) (EC 2.3.1.85, 4.2.1.58, 4.2.1.60, 2.3.1.86, 4.2.1.61, 4.2.1.59, 2.3.1.-), encoded by fabA or fabZ.
- H+ + NADH + Trans-Dec-2-enoyl-[acyl-carrier protein] → Decanoyl-ACP (n-C10:0ACP) + NAD+ in the cytosol. Enoyl-[acyl-carrier-protein] reductase (NADH) (n-C10:0) (EC 2.3.1.-), encoded by fabI.
- Decanoyl-ACP (n-C10:0ACP) + H+ + Malonyl-[acyl-carrier protein] → 3-Oxododecanoyl-[acyl-carrier protein] + Acyl carrier protein + CO2 in the cytosol. 3-oxoacyl-[acyl-carrier-protein] synthase (n-C12:0) (EC 2.3.1.86), encoded by fabF or fabB.
- 3-Oxododecanoyl-[acyl-carrier protein] + H+ + NADPH ⇌ (R)-3-Hydroxydodecanoyl-[acyl-carrier protein] + NADP+ in the cytosol. 3-oxoacyl-[acyl-carrier-protein] reductase (n-C12:0) (EC 2.3.1.86, 2.3.1.-, 2.3.1.85, 1.1.1.100), encoded by fabG.
- (R)-3-Hydroxydodecanoyl-[acyl-carrier protein] → H2O + Trans-Dodec-2-enoyl-[acyl-carrier protein] in the cytosol. 3-hydroxyacyl-[acyl-carrier-protein] dehydratase (n-C12:0) (EC 2.3.1.85, 4.2.1.58, 4.2.1.60, 2.3.1.86, 4.2.1.61, 4.2.1.59, 2.3.1.-), encoded by fabZ or fabA.
- H+ + NADH + Trans-Dodec-2-enoyl-[acyl-carrier protein] → Dodecanoyl-ACP (n-C12:0ACP) + NAD+ in the cytosol. Enoyl-[acyl-carrier-protein] reductase (NADH) (n-C12:0) (EC 2.3.1.-), encoded by fabI.
- Dodecanoyl-ACP (n-C12:0ACP) + H+ + Malonyl-[acyl-carrier protein] → 3-Oxotetradecanoyl-[acyl-carrier protein] + Acyl carrier protein + CO2 in the cytosol. 3-oxoacyl-[acyl-carrier-protein] synthase (n-C14:0) (EC 2.3.1.86), encoded by fabB or fabF.
- 3-Oxotetradecanoyl-[acyl-carrier protein] + H+ + NADPH ⇌ (R)-3-Hydroxytetradecanoyl-[acyl-carrier protein] + NADP+ in the cytosol. 3-oxoacyl-[acyl-carrier-protein] reductase (n-C14:0) (EC 2.3.1.86, 2.3.1.-, 2.3.1.85, 1.1.1.100), encoded by fabG.
- (R)-3-Hydroxytetradecanoyl-[acyl-carrier protein] → H2O + Trans-Tetradec-2-enoyl-[acyl-carrier protein] in the cytosol. 3-hydroxyacyl-[acyl-carrier-protein] dehydratase (n-C14:0) (EC 2.3.1.85, 2.3.1.86, 4.2.1.61, 4.2.1.59, 2.3.1.-), encoded by fabA or fabZ.
- H+ + NADH + Trans-Tetradec-2-enoyl-[acyl-carrier protein] → Myristoyl-ACP (n-C14:0ACP) + NAD+ in the cytosol. Enoyl-[acyl-carrier-protein] reductase (NADH) (n-C14:0) (EC 2.3.1.-), encoded by fabI.
- H+ + Malonyl-[acyl-carrier protein] + Myristoyl-ACP (n-C14:0ACP) → 3-Oxohexadecanoyl-[acyl-carrier protein] + Acyl carrier protein + CO2 in the cytosol. 3-oxoacyl-[acyl-carrier-protein] synthase (n-C16:0) (EC 2.3.1.86), encoded by fabB or fabF.
- 3-Oxohexadecanoyl-[acyl-carrier protein] + H+ + NADPH ⇌ R-3-hydroxypalmitoyl-[acyl-carrier protein] + NADP+ in the cytosol. 3-oxoacyl-[acyl-carrier-protein] reductase (n-C16:0) (EC 2.3.1.86, 2.3.1.-, 2.3.1.85, 1.1.1.100), encoded by fabG.
- R-3-hydroxypalmitoyl-[acyl-carrier protein] → H2O + Trans-Hexadec-2-enoyl-[acyl-carrier protein] in the cytosol. 3-hydroxyacyl-[acyl-carrier-protein] dehydratase (n-C16:0) (EC 2.3.1.85, 2.3.1.86, 4.2.1.61, 4.2.1.59, 2.3.1.-), encoded by fabA or fabZ.
- H+ + NADH + Trans-Hexadec-2-enoyl-[acyl-carrier protein] → NAD+ + Palmitoyl-ACP (n-C16:0ACP) in the cytosol. Enoyl-[acyl-carrier-protein] reductase (NADH) (n-C16:0) (EC 1.3.1.9), encoded by fabI.
- H+ + Malonyl-[acyl-carrier protein] + Palmitoyl-ACP (n-C16:0ACP) → 3-Oxooctadecanoyl-[acyl-carrier protein] + Acyl carrier protein + CO2 in the cytosol. 3-oxoacyl-[acyl-carrier-protein] synthase (n-C18:0) (EC 2.3.1.41), encoded by fabF or fabB.
- 3-Oxooctadecanoyl-[acyl-carrier protein] + H+ + NADPH ⇌ (R)-3-Hydroxyoctadecanoyl-[acyl-carrier protein] + NADP+ in the cytosol. 3-oxoacyl-[acyl-carrier-protein] reductase (n-C18:0) (EC 1.1.1.100), encoded by fabG.
- (R)-3-Hydroxyoctadecanoyl-[acyl-carrier protein] → H2O + Trans-octadec-2-enoyl-[acyl-carrier protein] in the cytosol. 3-hydroxyacyl-[acyl-carrier-protein] dehydratase (n-C18:0) (EC 4.2.1.61, 4.2.1.-, 2.3.1.-), encoded by fabA or fabZ.
- H+ + NADH + Trans-octadec-2-enoyl-[acyl-carrier protein] → NAD+ + Octadecanoyl-ACP (n-C18:0ACP) in the cytosol. Enoyl-[acyl-carrier-protein] reductase (NADH) (n-C18:0) (EC 1.3.1.9), encoded by fabI.
- H+ + NADPH + Trans-octadec-2-enoyl-[acyl-carrier protein] → NADP+ + Octadecanoyl-ACP (n-C18:0ACP) in the cytosol. Enoyl-[acyl-carrier-protein] reductase (NADPH) (n-C18:0) (EC 1.3.1.10), encoded by fabI.
- Acyl carrier protein + ATP + Tetradecanoate (n-C14:0) → AMP + Myristoyl-ACP (n-C14:0ACP) + Diphosphate in the cytosol. Acyl-[acyl-carrier-protein] synthetase (n-C14:0) (EC 6.2.1.20), encoded by aas and acpP.
- H2O + Myristoyl-ACP (n-C14:0ACP) → Acyl carrier protein + H+ + Tetradecanoate (n-C14:0) in the cytosol. Fatty-acyl-ACP hydrolase (EC 3.1.2.14), encoded by yajB.
- Acyl carrier protein + ATP + Tetradecenoate (n-C14:1) → AMP + Diphosphate + Cis-tetradec-7-enoyl-[acyl-carrier protein] (n-C14:1) in the cytosol. Acyl-[acyl-carrier-protein] synthetase  (n-C14:1) (EC 6.2.1.20), encoded by aas and acpP.
- H+ + Malonyl-[acyl-carrier protein] + Cis-tetradec-7-enoyl-[acyl-carrier protein] (n-C14:1) → 3-oxo-cis-palm-9-eoyl-[acyl-carrier protein] + Acyl carrier protein + CO2 in the cytosol. 3-oxoacyl-[acyl-carrier-protein] synthase (n-C16:1) (EC 2.3.1.41), encoded by fabB.
- 3-oxo-cis-palm-9-eoyl-[acyl-carrier protein] + H+ + NADPH → (R)-3-hydroxy-cis-palm-9-eoyl-[acyl-carrier protein] + NADP+ in the cytosol. 3-oxoacyl-[acyl-carrier-protein] reductase (n-C16:1) (EC 1.1.1.100), encoded by fabG.
- (R)-3-hydroxy-cis-palm-9-eoyl-[acyl-carrier protein] → H2O + Trans-3-cis-9-palmitoleoyl-[acyl-carrier protein] in the cytosol. 3-hydroxyacyl-[acyl-carrier-protein] dehydratase (n-C16:1) (EC 4.2.1.61), encoded by fabZ or fabA.
- H+ + NADH + Trans-3-cis-9-palmitoleoyl-[acyl-carrier protein] → Cis-hexadec-9-enoyl-[acyl-carrier protein] (n-C16:1) + NAD+ in the cytosol. Enoyl-[acyl-carrier-protein] reductase (NADH) (n-C16:1) (EC 1.3.1.9), encoded by fabI.
- H+ + Cis-hexadec-9-enoyl-[acyl-carrier protein] (n-C16:1) + Malonyl-[acyl-carrier protein] → 3-oxo-cis-vacc-11-enoyl-[acyl-carrier protein] + Acyl carrier protein + CO2 in the cytosol. 3-oxoacyl-[acyl-carrier-protein] synthase (n-C18:1) (EC 2.3.1.179), encoded by fabF.
- 3-oxo-cis-vacc-11-enoyl-[acyl-carrier protein] + H+ + NADPH → (R)-3-hydroxy-cis-vacc-11-enoyl-[acyl-carrier protein] + NADP+ in the cytosol. 3-oxoacyl-[acyl-carrier-protein] reductase (n-C18:1) (EC 1.1.1.100), encoded by fabG.
- (R)-3-hydroxy-cis-vacc-11-enoyl-[acyl-carrier protein] → H2O + Trans-3-cis-11-vacceoyl-[acyl-carrier protein] in the cytosol. 3-hydroxyacyl-[acyl-carrier-protein] dehydratase (n-C18:1) (EC 4.2.1.61), encoded by fabA or fabZ.
- H+ + NADH + Trans-3-cis-11-vacceoyl-[acyl-carrier protein] → NAD+ + Cis-octadec-11-enoyl-[acyl-carrier protein] (n-C18:1) in the cytosol. Enoyl-[acyl-carrier-protein] reductase (NADH) (n-C18:1) (EC 1.3.1.9), encoded by fabI.
- H+ + NADPH + Trans-3-cis-11-vacceoyl-[acyl-carrier protein] → NADP+ + Cis-octadec-11-enoyl-[acyl-carrier protein] (n-C18:1) in the cytosol. Enoyl-[acyl-carrier-protein] reductase (NADPH) (n-C18:1) (EC 1.3.1.10), encoded by fabI.
- Acyl carrier protein + ATP + Hexadecanoate (n-C16:0) → AMP + Palmitoyl-ACP (n-C16:0ACP) + Diphosphate in the cytosol. Acyl-[acyl-carrier-protein] synthetase  (n-C16:0) (EC 6.2.1.20), encoded by aas and acpP.
- H2O + Palmitoyl-ACP (n-C16:0ACP) → Acyl carrier protein + H+ + Hexadecanoate (n-C16:0) in the cytosol. Fatty-acyl-ACP hydrolase (EC 3.1.2.14), encoded by yajB.
- Acyl carrier protein + ATP + Hexadecenoate (n-C16:1) → AMP + Cis-hexadec-9-enoyl-[acyl-carrier protein] (n-C16:1) + Diphosphate in the cytosol. Acyl-[acyl-carrier-protein] synthetase  (n-C16:1), encoded by aas and acpP.
- H2O + Cis-hexadec-9-enoyl-[acyl-carrier protein] (n-C16:1) → Acyl carrier protein + H+ + Hexadecenoate (n-C16:1) in the cytosol. Fatty-acyl-ACP hydrolase (EC 3.1.2.14), encoded by yajB.
- Acyl carrier protein + ATP + Octadecenoate (n-C18:1) → AMP + Cis-octadec-11-enoyl-[acyl-carrier protein] (n-C18:1) + Diphosphate in the cytosol. Acyl-[acyl-carrier-protein] synthetase  (n-C18:1), encoded by aas and acpP.
- Acyl carrier protein + ATP + Octadecanoate (n-C18:0) → AMP + Octadecanoyl-ACP (n-C18:0ACP) + Diphosphate in the cytosol. Acyl-[acyl-carrier-protein] synthetase  (n-C18:0) (EC 6.2.1.20), encoded by aas and acpP.
- Acyl carrier protein + ATP + Dodecanoate (n-C12:0) → AMP + Dodecanoyl-ACP (n-C12:0ACP) + Diphosphate in the cytosol. Acyl-[acyl-carrier-protein] synthetase  (n-C12:0) (EC 6.2.1.), encoded by aas and acpP.
- Dodecanoyl-ACP (n-C12:0ACP) + H2O → Acyl carrier protein + Dodecanoate (n-C12:0) + H+ in the cytosol. Fatty-acyl-ACP hydrolase (EC 3.1.2.21), encoded by yajB.
- Acyl carrier protein + ATP + Decanoate (n-C10:0) → AMP + Decanoyl-ACP (n-C10:0ACP) + Diphosphate in the cytosol. Acyl-[acyl-carrier-protein] synthetase  (n-C10:0) (EC 6.2.1.20), encoded by aas and acpP.
- Decanoyl-ACP (n-C10:0ACP) + H2O → Acyl carrier protein + Decanoate (n-C10:0) + H+ in the cytosol. Fatty-acyl-ACP hydrolase (EC 3.1.2.21), encoded by yajB.
- Acyl carrier protein + ATP + Octanoate (n-C8:0) → AMP + Octanoyl-ACP (n-C8:0ACP) + Diphosphate in the cytosol. Acyl-[acyl-carrier-protein] synthetase  (n-C8:0) (EC 6.2.1.), encoded by aas and acpP.
- H2O + Octanoyl-ACP (n-C8:0ACP) → Acyl carrier protein + H+ + Octanoate (n-C8:0) in the cytosol. Fatty-acyl-ACP hydrolase (EC 3.1.2.21), encoded by yajB.
- H+ + NADPH + Trans-3-cis-9-palmitoleoyl-[acyl-carrier protein] → Cis-hexadec-9-enoyl-[acyl-carrier protein] (n-C16:1) + NADP+ in the cytosol. Enoyl-[acyl-carrier-protein] reductase (NADPH) (n-C16:1) (EC 1.3.1.10), encoded by fabI.
- H2O + Cis-tetradec-7-enoyl-[acyl-carrier protein] (n-C14:1) → Acyl carrier protein + H+ + Tetradecenoate (n-C14:1) in the cytosol. Fatty-acyl-ACP hydrolase (EC 3.1.2.14), encoded by yajB.
- H+ + NADPH + Trans-Hexadec-2-enoyl-[acyl-carrier protein] → NADP+ + Palmitoyl-ACP (n-C16:0ACP) in the cytosol. Enoyl-[acyl-carrier-protein] reductase (NADPH) (n-C16:0) (EC 1.3.1.10), encoded by fabI.
- H+ + NADPH + Trans-Tetradec-2-enoyl-[acyl-carrier protein] → Myristoyl-ACP (n-C14:0ACP) + NADP+ in the cytosol. Enoyl-[acyl-carrier-protein] reductase (NADPH) (n-C14:0) (EC 2.3.1.86), encoded by fabI.
- H+ + NADPH + Trans-Dodec-2-enoyl-[acyl-carrier protein] → Dodecanoyl-ACP (n-C12:0ACP) + NADP+ in the cytosol. Enoyl-[acyl-carrier-protein] reductase (NADPH) (n-C12:0) (EC 2.3.1.86), encoded by fabI.
- H+ + NADPH + Trans-Dec-2-enoyl-[acyl-carrier protein] → Decanoyl-ACP (n-C10:0ACP) + NADP+ in the cytosol. Enoyl-[acyl-carrier-protein] reductase (NADPH) (n-C10:0) (EC 2.3.1.86), encoded by fabI.
- Trans-Dec-2-enoyl-[acyl-carrier protein] ⇌ Cis-dec-3-enoyl-[acyl-carrier protein] (n-C10:1) in the cytosol. Trans-2-decenoyl-ACP isomerase, encoded by fabA.
- Cis-dec-3-enoyl-[acyl-carrier protein] (n-C10:1) + H+ + Malonyl-[acyl-carrier protein] → 3-oxo-cis-dodec-5-enoyl-[acyl-carrier protein] + Acyl carrier protein + CO2 in the cytosol. 3-oxoacyl-[acyl-carrier-protein] synthase (n-C12:1) (EC 2.3.1.41), encoded by fabB.
- 3-oxo-cis-dodec-5-enoyl-[acyl-carrier protein] + H+ + NADPH → (R)-3-hydroxy-cis-dodec-5-enoyl-[acyl-carrier protein] + NADP+ in the cytosol. 3-oxoacyl-[acyl-carrier-protein] reductase (n-C12:1) (EC 1.1.1.100), encoded by fabG.
- (R)-3-hydroxy-cis-dodec-5-enoyl-[acyl-carrier protein] → H2O + Trans-3-cis-5-dodecenoyl-[acyl-carrier protein] in the cytosol. 3-hydroxyacyl-[acyl-carrier-protein] dehydratase (n-C12:1) (EC 4.2.1.61), encoded by fabZ or fabA.
- H+ + NADH + Trans-3-cis-5-dodecenoyl-[acyl-carrier protein] → Cis-dodec-5-enoyl-[acyl-carrier protein] (n-C12:1) + NAD+ in the cytosol. Enoyl-[acyl-carrier-protein] reductase (NADH) (n-C12:1) (EC 1.3.1.9), encoded by fabI.
- Cis-dodec-5-enoyl-[acyl-carrier protein] (n-C12:1) + H+ + Malonyl-[acyl-carrier protein] → 3-oxo-cis-myristol-7-eoyl-[acyl-carrier protein] + Acyl carrier protein + CO2 in the cytosol. 3-oxoacyl-[acyl-carrier-protein] synthase (n-C14:1) (EC 2.3.1.41), encoded by fabB.
- 3-oxo-cis-myristol-7-eoyl-[acyl-carrier protein] + H+ + NADPH → (R)-3-hydroxy-cis-myristol-7-eoyl-[acyl-carrier protein] + NADP+ in the cytosol. 3-oxoacyl-[acyl-carrier-protein] reductase (n-C14:1) (EC 1.1.1.100), encoded by fabG.
- (R)-3-hydroxy-cis-myristol-7-eoyl-[acyl-carrier protein] → H2O + Trans-3-cis-7-myristoleoyl-[acyl-carrier protein] in the cytosol. 3-hydroxyacyl-[acyl-carrier-protein] dehydratase (n-C14:1) (EC 4.2.1.61), encoded by fabA or fabZ.
- H+ + NADH + Trans-3-cis-7-myristoleoyl-[acyl-carrier protein] → NAD+ + Cis-tetradec-7-enoyl-[acyl-carrier protein] (n-C14:1) in the cytosol. Enoyl-[acyl-carrier-protein] reductase (NADH) (n-C14:1) (EC 1.3.1.9), encoded by fabI.
- H+ + NADPH + Trans-3-cis-7-myristoleoyl-[acyl-carrier protein] → NADP+ + Cis-tetradec-7-enoyl-[acyl-carrier protein] (n-C14:1) in the cytosol. Enoyl-[acyl-carrier-protein] reductase (NADPH) (n-C14:1) (EC 1.3.1.10), encoded by fabI.
- H+ + NADPH + Trans-3-cis-5-dodecenoyl-[acyl-carrier protein] → Cis-dodec-5-enoyl-[acyl-carrier protein] (n-C12:1) + NADP+ in the cytosol. Enoyl-[acyl-carrier-protein] reductase (NADPH) (n-C12:1) (EC 1.3.1.10), encoded by fabI.
- H+ + NADPH + Trans-Oct-2-enoyl-[acyl-carrier protein] → NADP+ + Octanoyl-ACP (n-C8:0ACP) in the cytosol. Enoyl-[acyl-carrier-protein] reductase (NADPH) (n-C8:0) (EC 2.3.1.86), encoded by fabI.
- H+ + NADPH + Trans-Hex-2-enoyl-[acyl-carrier protein] → Hexanoyl-ACP (n-C6:0ACP) + NADP+ in the cytosol. Enoyl-[acyl-carrier-protein] reductase (NADPH) (n-C6:0) (EC 2.3.1.86), encoded by fabI.
- But-2-enoyl-[acyl-carrier protein] + H+ + NADPH → Butyryl-ACP (n-C4:0ACP) + NADP+ in the cytosol. Enoyl-[acyl-carrier-protein] reductase (NADPH) (n-C4:0) (EC 2.3.1.86), encoded by fabI.
- 2 D-Alanine + ATP ⇌ ADP + D-Alanyl-D-alanine + H+ + Phosphate in the cytosol. D-alanine-D-alanine ligase (reversible) (EC 6.3.2.4), encoded by ddlA or ddlB.
- D-Alanyl-D-alanine + ATP + UDP-N-acetylmuramoyl-L-alanyl-D-gamma-glutamyl-meso-2,6-diaminopimelate → ADP + H+ + Phosphate + UDP-N-acetylmuramoyl-L-alanyl-D-glutamyl-meso-2,6-diaminopimeloyl-D-alanyl-D-alanine in the cytosol. UDP-N-acetylmuramoyl-L-alanyl-D-glutamyl-meso-2,6-diaminopimeloyl-D-alanyl-D-alanine synthetase (EC 6.3.2.10), encoded by murF.
- Undecaprenyl phosphate + UDP-N-acetylmuramoyl-L-alanyl-D-glutamyl-meso-2,6-diaminopimeloyl-D-alanyl-D-alanine → Undecaprenyl-diphospho-N-acetylmuramoyl-L-alanyl-D-glutamyl-meso-2,6-diaminopimeloyl-D-alanyl-D-alanine + UMP in the cytosol. Phospho-N-acetylmuramoyl-pentapeptide-transferase (meso-2,6-diaminopimelate) (EC 2.7.8.13), encoded by mraY.
- UDP-N-acetyl-D-glucosamine + Undecaprenyl-diphospho-N-acetylmuramoyl-L-alanyl-D-glutamyl-meso-2,6-diaminopimeloyl-D-alanyl-D-alanine → H+ + Undecaprenyl-diphospho-N-acetylmuramoyl-(N-acetylglucosamine)-L-ala-D-glu-meso-2,6-diaminopimeloyl-D-ala-D-ala + UDP in the cytosol. UDP-N-acetylglucosamine-N-acetylmuramyl-(pentapeptide)pyrophosphoryl-undecaprenol N-acetylglucosamine transferase (EC 2.4.1.227), encoded by murG.
- Ethanolamine → Acetaldehyde + Ammonium in the cytosol. Ethanolamine ammonia-lyase (EC 4.3.1.7), encoded by eutC and eutB.
- ATP [cytosol] + CoA [cytosol] + Decanoate (n-C10:0) [periplasm] + H+ [periplasm] → AMP [cytosol] + Decanoyl-CoA (n-C10:0CoA) [cytosol] + H+ [cytosol] + Diphosphate [cytosol]. Fatty-acid-CoA ligase (decanoate transport via vectoral Co-A coupling), encoded by fadD or ydiD.
- Decanoyl-CoA (n-C10:0CoA) + H2O → CoA + Decanoate (n-C10:0) + H+ in the cytosol. Fatty-acid-CoA thioesterase (decanoate) (EC 3.1.2.2), encoded by tesB.
- ATP [cytosol] + CoA [cytosol] + Dodecanoate (n-C12:0) [periplasm] + H+ [periplasm] → AMP [cytosol] + Dodecanoyl-CoA (n-C12:0CoA) [cytosol] + H+ [cytosol] + Diphosphate [cytosol]. Fatty-acid-CoA ligase (dodecanoate transport via vectoral Co-A coupling), encoded by ydiD or fadD.
- Dodecanoyl-CoA (n-C12:0CoA) + H2O → CoA + Dodecanoate (n-C12:0) + H+ in the cytosol. Fatty-acid-CoA thioesterase (dodecanoate) (EC 3.1.2.2), encoded by tesB.
- ATP [cytosol] + CoA [cytosol] + H+ [periplasm] + Tetradecanoate (n-C14:0) [periplasm] → AMP [cytosol] + H+ [cytosol] + Diphosphate [cytosol] + Tetradecanoyl-CoA (n-C14:0CoA) [cytosol]. Fatty-acid-CoA ligase (tetradecanoate transport via vectoral Co-A coupling), encoded by ydiD or fadD.
- H2O + Tetradecanoyl-CoA (n-C14:0CoA) → CoA + H+ + Tetradecanoate (n-C14:0) in the cytosol. Fatty-acid-CoA thioesterase (tetradecanoate) (EC 3.1.2.2), encoded by tesB.
- ATP [cytosol] + CoA [cytosol] + H+ [periplasm] + Tetradecenoate (n-C14:1) [periplasm] → AMP [cytosol] + H+ [cytosol] + Diphosphate [cytosol] + Tetradecenoyl-CoA (n-C14:1CoA) [cytosol]. Fatty-acid-CoA ligase (tetradecenoate transport via vectoral Co-A coupling), encoded by ydiD or fadD.
- H2O + Tetradecenoyl-CoA (n-C14:1CoA) → CoA + H+ + Tetradecenoate (n-C14:1) in the cytosol. Fatty-acid-CoA thioesterase (tetradecenoate), encoded by tesB.
- ATP [cytosol] + CoA [cytosol] + H+ [periplasm] + Hexadecanoate (n-C16:0) [periplasm] → AMP [cytosol] + H+ [cytosol] + Palmitoyl-CoA (n-C16:0CoA) [cytosol] + Diphosphate [cytosol]. Fatty-acid-CoA ligase (hexadecanoate transport via vectoral Co-A coupling), encoded by ydiD or fadD.
- H2O + Palmitoyl-CoA (n-C16:0CoA) → CoA + H+ + Hexadecanoate (n-C16:0) in the cytosol. Fatty-acid-CoA thioesterase (hexadecanoate) (EC 3.1.2.22, 3.1.2.2), encoded by tesB.
- ATP [cytosol] + CoA [cytosol] + H+ [periplasm] + Hexadecenoate (n-C16:1) [periplasm] → AMP [cytosol] + H+ [cytosol] + Hexadecenoyl-CoA (n-C16:1CoA) [cytosol] + Diphosphate [cytosol]. Fatty-acid-CoA ligase (hexadecenoate transport via vectoral Co-A coupling), encoded by fadD or ydiD.
- H2O + Hexadecenoyl-CoA (n-C16:1CoA) → CoA + H+ + Hexadecenoate (n-C16:1) in the cytosol. Fatty-acid-CoA thioesterase (hexadecenoate), encoded by tesB.
- ATP [cytosol] + CoA [cytosol] + H+ [periplasm] + Octadecanoate (n-C18:0) [periplasm] → AMP [cytosol] + H+ [cytosol] + Diphosphate [cytosol] + Stearoyl-CoA (n-C18:0CoA) [cytosol]. Fatty-acid-CoA ligase (octadecanoate transport via vectoral Co-A coupling), encoded by ydiD or fadD.
- H2O + Stearoyl-CoA (n-C18:0CoA) → CoA + H+ + Octadecanoate (n-C18:0) in the cytosol. Fatty-acid-CoA thioesterase (octadecanoate) (EC 3.1.2.2), encoded by tesB.
- ATP [cytosol] + CoA [cytosol] + H+ [periplasm] + Octadecenoate (n-C18:1) [periplasm] → AMP [cytosol] + H+ [cytosol] + Octadecenoyl-CoA (n-C18:1CoA) [cytosol] + Diphosphate [cytosol]. Fatty-acid-CoA ligase (octadecenoate transport via vectoral Co-A coupling), encoded by fadD or ydiD.
- H2O + Octadecenoyl-CoA (n-C18:1CoA) → CoA + H+ + Octadecenoate (n-C18:1) in the cytosol. Fatty-acid-CoA thioesterase (octadecenoate), encoded by tesB.
- ATP [cytosol] + CoA [cytosol] + H+ [periplasm] + Hexanoate (n-C6:0) [periplasm] → AMP [cytosol] + H+ [cytosol] + Hexanoyl-CoA (n-C6:0CoA) [cytosol] + Diphosphate [cytosol]. Fatty-acid-CoA ligase (hexanoate transport via vectoral Co-A coupling), encoded by fadD or ydiD.
- H2O + Hexanoyl-CoA (n-C6:0CoA) → CoA + H+ + Hexanoate (n-C6:0) in the cytosol. Fatty-acid-CoA thioesterase (hexanoate), encoded by tesB.
- ATP [cytosol] + CoA [cytosol] + H+ [periplasm] + Octanoate (n-C8:0) [periplasm] → AMP [cytosol] + H+ [cytosol] + Octanoyl-CoA (n-C8:0CoA) [cytosol] + Diphosphate [cytosol]. Fatty-acid-CoA ligase (octanoate transport via vectoral Co-A coupling), encoded by fadD or ydiD.
- H2O + Octanoyl-CoA (n-C8:0CoA) → CoA + H+ + Octanoate (n-C8:0) in the cytosol. Fatty-acid-CoA thioesterase (octanoate), encoded by tesB.
- Acetyl-CoA + D-Glucosamine 1-phosphate → N-Acetyl-D-glucosamine 1-phosphate + CoA + H+ in the cytosol. Glucosamine-1-phosphate N-acetyltransferase (EC 2.3.1.4, 2.3.1.157), encoded by glmU.
- N-Acetyl-D-glucosamine 1-phosphate + H+ + UTP → Diphosphate + UDP-N-acetyl-D-glucosamine in the cytosol. UDP-N-acetylglucosamine diphosphorylase (EC 2.7.7.23), encoded by glmU.
- UDP-N-acetyl-D-glucosamine + Undecaprenyl phosphate → UMP + Undecaprenyl diphospho N-acetyl-glucosamine in the cytosol. UDP-N-acetylglucosamine:undecaprenylphosphate N-acetylglucosamine -1-phosphate transferase, encoded by rfe.
- UDP-N-acetyl-D-mannosaminouronate + Undecaprenyl diphospho N-acetyl-glucosamine → H+ + UDP + Undecaprenyl-diphospho-N-acetylglucosamine-N-acetylmannosaminuronate in the cytosol. UDP-N-acetyl-D-mannosaminuronic acid transferase (EC 2.4.1.180), encoded by rffM.
- DTDP-4-acetamido-4,6-dideoxy-D-galactose + Undecaprenyl-diphospho-N-acetylglucosamine-N-acetylmannosaminuronate → DTDP + H+ + Undecaprenyl-diphospho N-acetylglucosamine-N-acetylmannosaminuronate-N-acetamido-4,6-dideoxy-D-galactose in the cytosol. DTDP-N-4-acetamido-4,6-dideoxy-D-galactose transferase (EC 2.4.1.325), encoded by rffT.
- UDP-N-acetyl-D-glucosamine ⇌ UDP-N-acetyl-D-mannosamine in the cytosol. UDP-N-acetylglucosamine 2-epimerase (EC 5.1.3.14), encoded by rffE.
- H2O + 2 NAD+ + UDP-N-acetyl-D-mannosamine → 3 H+ + 2 NADH + UDP-N-acetyl-D-mannosaminouronate in the cytosol. UDP-N-acetyl-D-mannosamine oxidoreductase (EC 1.1.1.336), encoded by rffD.
- Phosphoenolpyruvate + UDP-N-acetyl-D-glucosamine → Phosphate + UDP-N-acetyl-3-O-(1-carboxyvinyl)-D-glucosamine in the cytosol. UDP-N-acetylglucosamine 1-carboxyvinyltransferase (EC 2.5.1.7), encoded by murA.
- H+ + NADPH + UDP-N-acetyl-3-O-(1-carboxyvinyl)-D-glucosamine → NADP+ + UDP-N-acetylmuramate in the cytosol. UDP-N-acetylenolpyruvoylglucosamine reductase (EC 1.3.1.98), encoded by murB.
- L-Alanine + ATP + UDP-N-acetylmuramate → ADP + H+ + Phosphate + UDP-N-acetylmuramoyl-L-alanine in the cytosol. UDP-N-acetylmuramoyl-L-alanine synthetase (EC 6.3.2.8), encoded by murC.
- ATP + D-Glutamate + UDP-N-acetylmuramoyl-L-alanine → ADP + H+ + Phosphate + UDP-N-acetylmuramoyl-L-alanyl-D-glutamate in the cytosol. UDP-N-acetylmuramoyl-L-alanyl-D-glutamate synthetase (EC 6.3.2.9), encoded by murD.
- Meso-2,6-Diaminoheptanedioate + ATP + UDP-N-acetylmuramoyl-L-alanyl-D-glutamate → ADP + H+ + Phosphate + UDP-N-acetylmuramoyl-L-alanyl-D-gamma-glutamyl-meso-2,6-diaminopimelate in the cytosol. UDP-N-acetylmuramoyl-L-alanyl-D-glutamyl-meso-2,6-diaminopimelate synthetase (EC 6.3.2.13), encoded by murE.
- DTTP + D-Glucose 1-phosphate + H+ → DTDPglucose + Diphosphate in the cytosol. Glucose-1-phosphate thymidylyltransferase (EC 2.7.7.24), encoded by rffH.
- DTDPglucose → DTDP-4-dehydro-6-deoxy-D-glucose + H2O in the cytosol. DTDPglucose 4,6-dehydratase (EC 4.2.1.46), encoded by rffG.
- DTDP-4-dehydro-6-deoxy-D-glucose + L-Glutamate → 2-Oxoglutarate + DTDP-4-amino-4,6-dideoxy-D-galactose in the cytosol. DTDP-4-amino-4,6-dideoxy-D-glucose transaminase (EC 2.6.1.59), encoded by rffA.
- Acetyl-CoA + DTDP-4-amino-4,6-dideoxy-D-galactose → CoA + DTDP-4-acetamido-4,6-dideoxy-D-galactose + H+ in the cytosol. DTDP-4-amino-4,6-dideoxy-D-glucose acetyltransferase (EC 2.3.1.210), encoded by rffC.
- GDP-D-mannose + H2O → GMP + 2 H+ + D-Mannose 1-phosphate in the cytosol. GDP-mannose phyrophosphatase (EC 3.6.1.-, 3.6.1.21), encoded by yffH.
- D-Glucose 1-phosphate + H+ + UTP → Diphosphate + UDPglucose in the cytosol. UTP-glucose-1-phosphate uridylyltransferase (irreversible) (EC 2.7.7.9, 2.7.7.64), encoded by galU.
- H2O + 2 NAD+ + UDPglucose → 3 H+ + 2 NADH + UDP-D-glucuronate in the cytosol. UDPglucose 6-dehydrogenase (EC 1.1.1.22), encoded by ugd.
- D-Fructose 6-phosphate + L-Glutamine → D-Glucosamine 6-phosphate + L-Glutamate in the cytosol. Glutamine-fructose-6-phosphate transaminase (EC 2.6.1.16), encoded by glmS.
- D-Glucosamine 1-phosphate ⇌ D-Glucosamine 6-phosphate in the cytosol. Phosphoglucosamine mutase (EC 5.4.2.10), encoded by glmM.
- D-Glutamate ⇌ L-Glutamate in the cytosol. Glutamate racemase (EC 5.1.1.3), encoded by murI.
- H2O + 1D-myo-Inositol 1-phosphate → Myo-Inositol + Phosphate in the cytosol. Myo-inositol 1-phosphatase (EC 3.1.3.25), encoded by suhB.
- GDP-D-mannose → GDP-4-dehydro-6-deoxy-D-mannose + H2O in the cytosol. GDP-D-mannose dehydratase (EC 4.2.1.47), encoded by gmd.
- H2O + Undecaprenyl diphosphate → H+ + Phosphate + Undecaprenyl phosphate in the cytosol. Undecaprenyl-diphosphatase, encoded by ybjG or pgpB or bacA.
- Undecaprenyl phosphate + Uridine 5''-diphospho-{beta}-4-deoxy-4-amino-L-arabinose → Undecaprenyl phosphate-4-amino-4-deoxy-L-arabinose + UDP in the cytosol. Undecaprenyl phosphate 4-amino-4-deoxy L-arabinose synthase, encoded by arnC.
- H2O + Undecaprenyl diphosphate → H+ + Phosphate + Undecaprenyl phosphate in the periplasm. Undecaprenyl-diphosphatase (periplasm), encoded by pgpB or bacA or ybjG.

Subsystem: Cell Envelope Biosynthesis